iRC1080: Drug metabolism - other enzymes
Organism: Chlamydomonas reinhardtii
10 reactions and 13 genes.

reaction | equation | compartment | EC | gene rule | PMID
Thioguanine phosphoribosyltransferase | 5-Phospho-alpha-D-ribose 1-diphosphate + Thioguanine => 6-Thioguanosine monophosphate + Diphosphate | cytosol | 2.4.2.8 | CRv4_Au5_s17_g7207_t1 or CRv4_Au5_s3_g11336_t1 or CRv4_Au5_s8_g14643_t1 | -
6-mercaptopurine phosphoribosyltransferase | 6-Mercaptopurine + 5-Phospho-alpha-D-ribose 1-diphosphate => 6-Thioinosine-5'-monophosphate + Diphosphate | cytosol | 2.4.2.8 | CRv4_Au5_s17_g7207_t1 or CRv4_Au5_s3_g11336_t1 or CRv4_Au5_s8_g14643_t1 | -
6-thioinosine 5'-monophosphate:NAD oxidoreductase | 6-Thioinosine-5'-monophosphate + H2O + NAD+ => 6-Thioxanthine 5'-monophosphate + H+ + NADH | cytosol | 1.1.1.205 | CRv4_Au5_s14_g5347_t1 | -
6-thioxanthine 5'-monophosphate:L-glutamine amido-ligase | 6-Thioxanthine 5'-monophosphate + ATP + L-Glutamine + H2O => 6-Thioguanosine monophosphate + AMP + L-Glutamate + 2 H+ + Diphosphate | cytosol | 6.3.5.2 | CRv4_Au5_s2_g8657_t1 | -
5,6-dihydro-5-fluorouracil amidohydrolase | 5,6-Dihydro-5-fluorouracil + H2O + H+ => Alpha-Fluoro-beta-ureidopropionic acid | cytosol | 3.5.2.2 | CRv4_Au5_s2_g8740_t1 | -
Alpha-fluoro-beta-ureidopropionic acid amidohydrolase | Alpha-Fluoro-beta-ureidopropionic acid + H2O + H+ => Alpha-Fluoro-beta-alanine + CO2 + Ammonium | cytosol | 3.5.1.6 | CRv4_Au5_s1_g1425_t1 | -
5-fluorouracil:NADP oxidoreductase | 5-Fluorouracil + NADPH => 5,6-Dihydro-5-fluorouracil + NADP+ | cytosol | 1.3.1.2 | CRv4_Au5_s13_g4640_t1 | -
5-fluorouracil phosphoribosyltransferase | 5-Fluorouracil + 5-Phospho-alpha-D-ribose 1-diphosphate => 5-Fluorouridine monophosphate + H+ + Diphosphate | cytosol | 2.4.2.10 | CRv4_Au5_s1_g1947_t1 | -
Cytochrome P-450 reductase, cytosol | Oxidized flavoprotein (cytochrome P-450) + H+ + NADPH <=> Reduced flavoprotein (cytochrome P-450) + NADP+ | cytosol | 1.6.2.4 | CRv4_Au5_s1_g1752_t1 | -
Tegafur monooxygenase | Reduced flavoprotein (cytochrome P-450) + H+ + O2 + Tegafur => 5-Fluorouracil + Oxidized flavoprotein (cytochrome P-450) + H2O + Succinic aldehyde | cytosol | - | CRv4_Au5_s7_g14253_t1 or CRv4_Au5_s7_g14520_t1 or CRv4_Au5_s7_g14521_t1 | -

Genes: CRv4_Au5_s17_g7207_t1, CRv4_Au5_s3_g11336_t1, CRv4_Au5_s8_g14643_t1, CRv4_Au5_s2_g8740_t1, CRv4_Au5_s13_g4640_t1, CRv4_Au5_s1_g1947_t1, CRv4_Au5_s14_g5347_t1, CRv4_Au5_s2_g8657_t1, CRv4_Au5_s1_g1425_t1, CRv4_Au5_s1_g1752_t1, CRv4_Au5_s7_g14253_t1, CRv4_Au5_s7_g14520_t1, CRv4_Au5_s7_g14521_t1